Organism: Homo sapiens

Regulation collected from pathway and interaction resources:
1. PRKACA (cAMP-dependent protein kinase catalytic subunit alpha) activates [this gene product] [PhosphoSite, SIGNOR, iPTMnet; PMID 21880142]
2. PRKACB (cAMP-dependent protein kinase catalytic subunit beta) activates [this gene product] [SIGNOR; PMID 21880142]
3. Phosphorylation at Ser27 by PRKACB [SIGNOR; PMID 21880142]; PRKACA [PhosphoSite, SIGNOR; PMID 21880142]
4. Phosphorylation at Thr316 by PRKACB [SIGNOR; PMID 21880142]; PRKACA [PhosphoSite, SIGNOR; PMID 21880142]
5. Binding partners, no direction known: BUD13 [HINT, HuRI, IntAct, Lit-BM-17; PMID 33961781, 22365833, 25416956, 31515488, 32296183]; NINL [HPRD, SPIKE; PMID 16189514]; ROPN1 [HuRI, IntAct; PMID 25416956, 32296183]; SH3GL1 [HuRI, IntAct; PMID 21516116, 32296183]; TCEA2 [HuRI, IntAct; PMID 25416956, 31515488, 32296183]; TRAF2 [HuRI, IntAct; PMID 25416956, 31515488, 32296183]; TRIM23 [InnateDB, IntAct; PMID 25416956, 31515488]

Intercellular roles and location: intracellular

Target: GPKOW
Identifier: Q92917
Protein name: G-patch domain and KOW motifs-containing protein